Transport reactions in Saccharomyces cerevisiae (part 2 of 2)
Subsystem of Heavner2012 - Metabolic Network of S.cerevisiae (BioModels MODEL1209060000), a genome-scale metabolic model of Saccharomyces cerevisiae. It holds 238 reactions and 240 genes.

- ATP [peroxisome] + H2O [peroxisome] + oleoyl-CoA [cytoplasm] <-> ADP [peroxisome] + H+ [peroxisome] + oleoyl-CoA [peroxisome] + phosphate [peroxisome]. fatty acyl-CoA transport via ABC system, encoded by PXA2 and PXA1.
- ATP [peroxisome] + H2O [peroxisome] + octadec-9-ynoyl-CoA [cytoplasm] <-> ADP [peroxisome] + H+ [peroxisome] + octadec-9-ynoyl-CoA [peroxisome] + phosphate [peroxisome]. fatty acyl-CoA transport via ABC system, encoded by PXA2 and PXA1.
- ATP [peroxisome] + H2O [peroxisome] + stearoyl-CoA [cytoplasm] <-> ADP [peroxisome] + H+ [peroxisome] + phosphate [peroxisome] + stearoyl-CoA [peroxisome]. fatty acyl-CoA transport via ABC system, encoded by PXA2 and PXA1.
- folic acid [extracellular] <-> folic acid [cytoplasm]. folic acid transport, no gene assigned. PMID 15215118.
- GDP-alpha-D-mannose [cytoplasm] + GMP [Golgi] <-> GDP-alpha-D-mannose [Golgi] + GMP [cytoplasm]. GDP-mannose antiport, encoded by VRG4.
- GMP [cytoplasm] + NAD [cytoplasm] <-> GMP [mitochondrion] + NAD [mitochondrion]. NAD transport, encoded by YIA6.
- D-glucose [extracellular] <-> D-glucose [cytoplasm]. glucose transport, encoded by HXT15 or HXT7 or HXT6 or HXT3 or STL1 or HXT13 or HXT10 or HXT4 or HXT1 or HXT5 or HXT8 or HXT9 or HXT16 or GAL2 or HXT2 or HXT17 or HXT11 or MPH2 or MPH2.
- glutathione [extracellular] <-> glutathione [cytoplasm]. glutathione transport, encoded by OPT1.
- ATP [vacuole] + glutathione [cytoplasm] + H2O [vacuole] <-> ADP [vacuole] + glutathione [vacuole] + H+ [vacuole] + phosphate [vacuole]. reduced glutathione via ABC system, encoded by YCF1.
- glutathione [cytoplasm] <-> glutathione [vacuole]. glutathione transport, encoded by YCF1 or BPT1.
- 1-(sn-glycero-3-phospho)-1D-myo-inositol [extracellular] <-> 1-(sn-glycero-3-phospho)-1D-myo-inositol [cytoplasm]. glycero-3-phospho-1-inositol transport, encoded by GIT1.
- sn-glycero-3-phosphocholine [extracellular] <-> sn-glycero-3-phosphocholine [cytoplasm]. glycero-3-phosphocholine transport, encoded by GIT1.
- H+ [extracellular] + L-glycine [extracellular] <-> H+ [cytoplasm] + L-glycine [cytoplasm]. glycine transport, encoded by AGP1 or GAP1 or TAT2 or PUT4 or DIP5.
- glycogen [cytoplasm] <-> glycogen [vacuole]. glycogen vacuolar 'transport' via autophagy, no gene assigned. PMID 11486014.
- GDP [mitochondrion] + GTP [cytoplasm] + H+ [cytoplasm] <-> GDP [cytoplasm] + GTP [mitochondrion] + H+ [mitochondrion]. GTP/GDP translocase, encoded by GGC1.
- guanine [extracellular] + H+ [extracellular] <-> guanine [cytoplasm] + H+ [cytoplasm]. guanine transport, encoded by FCY2 or FCY21 or FCY22 or TPN1.
- H+ [extracellular] + myo-inositol [extracellular] <-> H+ [cytoplasm] + myo-inositol [cytoplasm]. inositol transport, encoded by ITR1 or ITR2.
- iron(2+) [extracellular] <-> iron(2+) [cytoplasm]. iron (II) transport, encoded by FET4.
- iron(2+) [cytoplasm] <-> iron(2+) [mitochondrion]. iron (II) transport, no gene assigned. PMID 9660806.
- isoamyl acetate [cytoplasm] <-> isoamyl acetate [extracellular]. isoamyl acetate transport, no gene assigned. PMID 10653746.
- isobutyl acetate [cytoplasm] <-> isobutyl acetate [extracellular]. isobutyl acetate transport, no gene assigned. PMID 10653746.
- isopentenyl diphosphate [cytoplasm] <-> isopentenyl diphosphate [mitochondrion]. isopentenyl diphosphate transport, no gene assigned. PMID 11583838.
- H+ [extracellular] + L-alanine [extracellular] <-> H+ [cytoplasm] + L-alanine [cytoplasm]. L-alanine transport, encoded by BAP2 or AGP1 or BAP3 or GAP1 or TAT2 or PUT4 or DIP5.
- H+ [extracellular] + L-arginine [extracellular] <-> H+ [cytoplasm] + L-arginine [cytoplasm]. L-arganine transport, encoded by CAN1 or GAP1 or ALP1.
- H+ [vacuole] + L-arginine [cytoplasm] <-> H+ [cytoplasm] + L-arginine [vacuole]. L-arganine transport, encoded by VBA2.
- H+ [extracellular] + L-asparagine [extracellular] <-> H+ [cytoplasm] + L-asparagine [cytoplasm]. L-asparagine transport, encoded by AGP1 or GNP1 or GAP1 or DIP5.
- H+ [vacuole] + L-asparagine [cytoplasm] <-> H+ [cytoplasm] + L-asparagine [vacuole]. L-asparagine transport, encoded by AVT1.
- H+ [vacuole] + L-asparagine [vacuole] <-> H+ [cytoplasm] + L-asparagine [cytoplasm]. L-aspartate transport, encoded by AVT3 or AVT4.
- H+ [vacuole] + L-aspartate [vacuole] <-> H+ [cytoplasm] + L-aspartate [cytoplasm]. L-aspartate transport, encoded by AVT6.
- H+ [cytoplasm] + L-aspartate [cytoplasm] <-> H+ [mitochondrion] + L-aspartate [mitochondrion]. aspartate transport, encoded by AGC1.
- L-aspartate [mitochondrion] + L-glutamate [cytoplasm] <-> L-aspartate [cytoplasm] + L-glutamate [mitochondrion]. aspartate-glutamate transporter, encoded by AGC1.
- H+ [extracellular] + L-aspartate [extracellular] <-> H+ [cytoplasm] + L-aspartate [cytoplasm]. L-aspartate transport, encoded by AGP3 or GAP1 or DIP5.
- L-glutamate [cytoplasm] <-> L-glutamate [mitochondrion]. L-glutamate transport, encoded by AGC1.
- H+ [extracellular] + L-cysteine [extracellular] <-> H+ [cytoplasm] + L-cysteine [cytoplasm]. L-cystine transport, encoded by BAP2 or TAT1 or AGP1 or BAP3 or GNP1 or GAP1 or TAT2.
- H+ [vacuole] + L-cystine [vacuole] <-> H+ [cytoplasm] + L-cystine [cytoplasm]. L-cystine transport, encoded by ERS1.
- H+ [vacuole] + L-glutamate [vacuole] <-> H+ [cytoplasm] + L-glutamate [cytoplasm]. L-glutamate transport, encoded by AVT6.
- H+ [extracellular] + L-glutamate [extracellular] <-> H+ [cytoplasm] + L-glutamate [cytoplasm]. L-glutamate transport, encoded by AGP1 or AGP3 or GAP1 or DIP5.
- H+ [extracellular] + L-glutamine [extracellular] <-> H+ [cytoplasm] + L-glutamine [cytoplasm]. L-glutamine transport, encoded by AGP1 or GNP1 or GAP1 or DIP5.
- H+ [vacuole] + L-glutamine [cytoplasm] <-> H+ [cytoplasm] + L-glutamine [vacuole]. L-glutamine transport, encoded by AVT1.
- H+ [vacuole] + L-glutamine [vacuole] <-> H+ [cytoplasm] + L-glutamine [cytoplasm]. L-glutamine transport, encoded by AVT3 or AVT4.
- H+ [extracellular] + L-histidine [extracellular] <-> H+ [cytoplasm] + L-histidine [cytoplasm]. L-histidine transport, encoded by TAT1 or HIP1 or GAP1.
- H+ [vacuole] + L-histidine [cytoplasm] <-> H+ [cytoplasm] + L-histidine [vacuole]. L-histidine transport, encoded by VBA2 or VBA3 or VBA1.
- H+ [extracellular] + L-isoleucine [extracellular] <-> H+ [cytoplasm] + L-isoleucine [cytoplasm]. L-isoleucine transport, encoded by BAP2 or TAT1 or AGP1 or BAP3 or GAP1.
- L-isoleucine [vacuole] <-> L-isoleucine [cytoplasm]. L-isoleucine transport, encoded by ATG22.
- H+ [vacuole] + L-isoleucine [cytoplasm] <-> H+ [cytoplasm] + L-isoleucine [vacuole]. L-isoleucine transport, encoded by AVT1.
- H+ [vacuole] + L-isoleucine [vacuole] <-> H+ [cytoplasm] + L-isoleucine [cytoplasm]. L-isoleucine transport, encoded by AVT3 or AVT4.
- (S)-lactate [extracellular] + H+ [extracellular] <-> (S)-lactate [cytoplasm] + H+ [cytoplasm]. L-lactate transport, encoded by JEN1.
- (S)-lactate [cytoplasm] <-> (S)-lactate [mitochondrion]. L-lactate transport, encoded by JEN1.
- H+ [extracellular] + L-leucine [extracellular] <-> H+ [cytoplasm] + L-leucine [cytoplasm]. L-leucine transport, encoded by BAP2 or TAT1 or AGP1 or BAP3 or GNP1 or GAP1.
- L-leucine [vacuole] <-> L-leucine [cytoplasm]. L-leucine transport, encoded by ATG22.
- H+ [vacuole] + L-leucine [cytoplasm] <-> H+ [cytoplasm] + L-leucine [vacuole]. L-leucine transport, encoded by AVT1.
- H+ [vacuole] + L-leucine [vacuole] <-> H+ [cytoplasm] + L-leucine [cytoplasm]. L-leucine transport, encoded by AVT3 or AVT4.
- H+ [extracellular] + L-lysine [extracellular] <-> H+ [cytoplasm] + L-lysine [cytoplasm]. L-lysine transport, encoded by GAP1 or LYP1.
- H+ [vacuole] + L-lysine [cytoplasm] <-> H+ [cytoplasm] + L-lysine [vacuole]. L-lysine transport, encoded by VBA2 or VBA3 or VBA1.
- H+ [extracellular] + L-methionine [extracellular] <-> H+ [cytoplasm] + L-methionine [cytoplasm]. L-methionine transport, encoded by BAP2 or AGP1 or BAP3 or GNP1 or MUP1 or MUP3 or GAP1.
- H+ [extracellular] + L-phenylalanine [extracellular] <-> H+ [cytoplasm] + L-phenylalanine [cytoplasm]. L-phenylalanine transport, encoded by BAP2 or AGP1 or BAP3 or GAP1 or TAT2.
- H+ [extracellular] + L-proline [extracellular] <-> H+ [cytoplasm] + L-proline [cytoplasm]. L-proline transport, encoded by GAP1 or PUT4.
- H+ [extracellular] + L-serine [extracellular] <-> H+ [cytoplasm] + L-serine [cytoplasm]. L-serine transport, encoded by AGP1 or GNP1 or AGP3 or GAP1 or DIP5.
- H+ [extracellular] + L-threonine [extracellular] <-> H+ [cytoplasm] + L-threonine [cytoplasm]. L-threonine transport, encoded by TAT1 or AGP1 or BAP3 or GNP1 or GAP1.
- H+ [extracellular] + L-tryptophan [extracellular] <-> H+ [cytoplasm] + L-tryptophan [cytoplasm]. L-tryptophan transport, encoded by BAP2 or TAT1 or BAP3 or GAP1 or TAT2.
- H+ [extracellular] + L-tyrosine [extracellular] <-> H+ [cytoplasm] + L-tyrosine [cytoplasm]. L-tyrosine transport, encoded by BAP2 or TAT1 or AGP1 or BAP3 or GAP1 or TAT2.
- L-tyrosine [vacuole] <-> L-tyrosine [cytoplasm]. L-tyrosine transport, encoded by ATG22.
- H+ [vacuole] + L-tyrosine [cytoplasm] <-> H+ [cytoplasm] + L-tyrosine [vacuole]. L-tyrosine transport, encoded by VBA2 or AVT1.
- H+ [vacuole] + L-tyrosine [vacuole] <-> H+ [cytoplasm] + L-tyrosine [cytoplasm]. L-tyrosine transport, encoded by AVT3 or AVT4.
- H+ [extracellular] + L-valine [extracellular] <-> H+ [cytoplasm] + L-valine [cytoplasm]. L-valine transport, encoded by BAP2 or TAT1 or AGP1 or BAP3 or GAP1.
- lanosterol [extracellular] <-> lanosterol [cytoplasm]. lanosterol transport, encoded by PDR11 or AUS1.
- H+ [extracellular] + maltose [extracellular] <-> H+ [cytoplasm] + maltose [cytoplasm]. maltose transport, encoded by MAL31 or MPH2 or MAL11 or MPH2.
- N,N'-diformyldityrosine [cytoplasm] <-> N,N'-diformyldityrosine [extracellular]. N,N'-diformyldityrosine transport, encoded by DTR1.
- NAD [cytoplasm] <-> NAD [mitochondrion]. NAD transport, encoded by YEA6 or YIA6.
- dAMP [cytoplasm] + NAD [cytoplasm] <-> dAMP [mitochondrion] + NAD [mitochondrion]. NAD transport, encoded by YIA6.
- AMP [cytoplasm] + NAD [cytoplasm] <-> AMP [mitochondrion] + NAD [mitochondrion]. NAD transport, encoded by YIA6.
- dGMP [cytoplasm] + NAD [cytoplasm] <-> dGMP [mitochondrion] + NAD [mitochondrion]. NAD transport, encoded by YIA6.
- deamido-NAD(+) [cytoplasm] + NAD [cytoplasm] <-> deamido-NAD(+) [mitochondrion] + NAD [mitochondrion]. NAD transport, encoded by YIA6.
- nicotinate [extracellular] <-> nicotinate [cytoplasm]. nicotinate transport, encoded by TNA1.
- stearate [cytoplasm] <-> stearate [peroxisome]. octadecanoate (n-C18:0) transport, encoded by PXA1.
- H+ [cytoplasm] + ornithine [mitochondrion] <-> H+ [mitochondrion] + ornithine [cytoplasm]. ornithine transport, encoded by ORT1.
- H+ [extracellular] + ornithine [extracellular] <-> H+ [cytoplasm] + ornithine [cytoplasm]. orntithine transport, encoded by CAN1 or GAP1.
- H+ [cytoplasm] + oxaloacetate(2-) [cytoplasm] <-> H+ [mitochondrion] + oxaloacetate(2-) [mitochondrion]. oxaloacetate transport, encoded by OAC1.
- palmitoylated protein [cytoplasm] <-> palmitoylated protein [cell envelope]. palmitoylated protein insertion, no gene assigned. PMID 12370247.
- (R)-pantothenate [extracellular] + H+ [extracellular] <-> (R)-pantothenate [cytoplasm] + H+ [cytoplasm]. pantothenate transport, encoded by FEN2.
- pentaprenyl diphosphate [cytoplasm] <-> pentaprenyl diphosphate [mitochondrion]. pentaprenyl diphosphate transport, no gene assigned. PMID 11583838.
- phenethyl acetate [cytoplasm] <-> phenethyl acetate [extracellular]. phenethyl acetate transport, no gene assigned. PMID 10653746.
- H+ [extracellular] + phosphate [extracellular] <-> H+ [cytoplasm] + phosphate [cytoplasm]. phosphate transport, encoded by PHO89 or PHO87 or PHO90 or PHO84 or PHO91.
- H+ [cytoplasm] + phosphate [cytoplasm] <-> H+ [mitochondrion] + phosphate [mitochondrion]. phosphate transport, encoded by MIR1 or PIC2.
- phospholipid [extracellular] <-> phospholipid [cytoplasm]. phospholipid translocation, encoded by LEM3.
- H+ [extracellular] + potassium [extracellular] <-> H+ [cytoplasm] + potassium [cytoplasm]. potassium transport, encoded by TRK1.
- H+ [extracellular] + pyridoxine [extracellular] <-> H+ [cytoplasm] + pyridoxine [cytoplasm]. pyridoxine symport, encoded by TPN1.
- H+ [extracellular] + S-adenosyl-L-methionine [extracellular] <-> H+ [cytoplasm] + S-adenosyl-L-methionine [cytoplasm]. S-adenosyl-L-methionine transport, encoded by SAM3.
- S-adenosyl-L-methionine [cytoplasm] <-> S-adenosyl-L-methionine [mitochondrion]. S-adenosyl-L-methionine transport, encoded by PET8.
- H+ [extracellular] + S-methyl-L-methionine [extracellular] <-> H+ [cytoplasm] + S-methyl-L-methionine [cytoplasm]. S-methylmethionine permease, encoded by MMP1.
- H+ [extracellular] + sodium [cytoplasm] <-> H+ [cytoplasm] + sodium [extracellular]. sodium proton antiporter, encoded by NHA1.
- H+ [cytoplasm] + spermine [extracellular] <-> H+ [extracellular] + spermine [cytoplasm]. spermine transport, encoded by TPO1 or TPO2 or TPO3 or TPO4.
- H+ [vacuole] + spermine [cytoplasm] <-> H+ [cytoplasm] + spermine [vacuole]. spermine transport, encoded by TPO1 or TPO2 or TPO3 or TPO4.
- phosphate [mitochondrion] + succinate [cytoplasm] <-> phosphate [cytoplasm] + succinate [mitochondrion]. succinate transport, encoded by DIC1.
- fumarate [mitochondrion] + succinate [cytoplasm] <-> fumarate [cytoplasm] + succinate [mitochondrion]. succinate-fumarate transport, encoded by SFC1.
- sulphate [extracellular] <-> sulphate [cytoplasm]. sulfate uniport, encoded by SUL1 or SUL2.
- sulphite [cytoplasm] <-> sulphite [extracellular]. sulfite transport, encoded by SSU1.
- taurine [cytoplasm] <-> taurine [extracellular]. taurine transport, no gene assigned. PMID 8293962.
- TDP [cytoplasm] <-> TDP [mitochondrion]. thiamine diphosphate transport, encoded by TPC1.
- H+ [extracellular] + thiamine(1+) [extracellular] <-> H+ [cytoplasm] + thiamine(1+) [cytoplasm]. thiamine transport, encoded by THI7 or NRT1 or THI72.
- UDP-D-galactose [cytoplasm] <-> UDP-D-galactose [Golgi]. UDPgalactose transport, encoded by HUT1.
- H+ [extracellular] + uracil [extracellular] <-> H+ [cytoplasm] + uracil [cytoplasm]. uracil transport, encoded by FUR4.
- 2 H+ [extracellular] + urea [extracellular] <-> 2 H+ [cytoplasm] + urea [cytoplasm]. urea transport, encoded by DUR3.
- H+ [extracellular] + uridine [extracellular] <-> H+ [cytoplasm] + uridine [cytoplasm]. uridine transport, encoded by FUI1.
- H2O [extracellular] <-> H2O [cytoplasm]. water diffusion, encoded by AQY2 or AQY1.
- zymosterol [cytoplasm] <-> zymosterol [endoplasmic reticulum]. zymosterol transport, no gene assigned. PMID 17434796.
- 1-phosphatidyl-1D-myo-inositol 3-phosphate [cell envelope] + ATP [cytoplasm] <-> 1-phosphatidyl-1D-myo-inositol 3,5-bisphosphate [cell envelope] + ADP [cytoplasm]. 1-phosphatidylinositol-3-phosphate 5-kinase, encoded by FAB1.
- 1-phosphatidyl-1D-myo-inositol 3,5-bisphosphate [cell envelope] + H2O [cytoplasm] <-> 1-phosphatidyl-1D-myo-inositol 3-phosphate [cell envelope] + 2 H+ [cell envelope] + phosphate [cytoplasm]. polyphosphatidylinositol phosphatase, encoded by INP52 or INP53.
- H2O [cytoplasm] + spermidine [cytoplasm] + ubiquinone-6 [mitochondrion] <-> 4-aminobutanal [cytoplasm] + trimethylenediamine [cytoplasm] + ubiquinol-6 [mitochondrion]. deoxyhypusine synthase, cytosolic/mitochondrial, encoded by DYS1.
- SWH1:oxysterol [cytoplasm] <-> oxysterol [cell envelope] + SWH1 [cytoplasm]. OSH1 cytoplasm to plasma membrane, no gene assigned. PMID 17434796.
- OSH2:oxysterol [cytoplasm] <-> oxysterol [cell envelope] + OSH2 [cytoplasm]. OSH2 cytoplasm to plasma membrane, no gene assigned. PMID 17434796.
- OSH3:oxysterol [cytoplasm] <-> oxysterol [cell envelope] + OSH3 [cytoplasm]. OSH3 cytoplasm to plasma membrane, no gene assigned. PMID 17434796.
- KES1:oxysterol [cytoplasm] <-> oxysterol [cell envelope] + KES1 [cytoplasm]. OSH5 cytoplasm to plasma membrane, no gene assigned. PMID 17434796.
- oxysterol [endoplasmic reticulum] + KES1 [cytoplasm] <-> KES1:oxysterol [cytoplasm]. OSH4 endoplasmic reticulum to cytoplasm, no gene assigned. PMID 17434796.
- oxysterol [endoplasmic reticulum] + OSH3 [cytoplasm] <-> OSH3:oxysterol [cytoplasm]. OSH3 endoplasmic reticulum to cytoplasm, no gene assigned. PMID 17434796.
- oxysterol [endoplasmic reticulum] + OSH2 [cytoplasm] <-> OSH2:oxysterol [cytoplasm]. OSH2 endoplasmic reticulum to cytoplasm, no gene assigned. PMID 17434796.
- oxysterol [endoplasmic reticulum] + SWH1 [cytoplasm] <-> SWH1:oxysterol [cytoplasm]. OSH1 endoplasmic reticulum to cytoplasm, no gene assigned. PMID 17434796.
- 2-oxoadipic acid [cytoplasm] + 2-oxoglutarate [mitochondrion] <-> 2-oxoadipic acid [mitochondrion] + 2-oxoglutarate [cytoplasm]. 2-oxoadipate and 2-oxoglutarate transport, encoded by ODC2 or ODC1.
- 2-oxoglutarate [cytoplasm] + citrate(3-) [mitochondrion] <-> 2-oxoglutarate [mitochondrion] + citrate(3-) [cytoplasm]. AKG transporter, mitochonrial, encoded by YHM2.
- (S)-malate [mitochondrion] + citrate(3-) [cytoplasm] <-> (S)-malate [cytoplasm] + citrate(3-) [mitochondrion]. citrate transport, encoded by CTP1.
- (S)-malate [cytoplasm] + phosphate [mitochondrion] <-> (S)-malate [mitochondrion] + phosphate [cytoplasm]. malate transport, encoded by DIC1.
- citrate(3-) [cytoplasm] + phosphoenolpyruvate [mitochondrion] <-> citrate(3-) [mitochondrion] + phosphoenolpyruvate [cytoplasm]. citrate transport, encoded by CTP1.
- citrate(3-) [cytoplasm] + isocitrate(3-) [mitochondrion] <-> citrate(3-) [mitochondrion] + isocitrate(3-) [cytoplasm]. citrate transport, encoded by CTP1.
- glycerol [extracellular] + H+ [extracellular] <-> glycerol [cytoplasm] + H+ [cytoplasm]. glycerol transport, encoded by STL1 or GUP1 or GUP2.
- glycerol [cytoplasm] <-> glycerol [extracellular]. glycerol transport via channel, encoded by FPS1.
- putrescine [cytoplasm] <-> putrescine [extracellular]. putrescine excretion, encoded by TPO5.
- H+ [cytoplasm] + putrescine [extracellular] <-> H+ [extracellular] + putrescine [cytoplasm]. putrescine transport, encoded by TPO1 or TPO4.
- H+ [vacuole] + putrescine [cytoplasm] <-> H+ [cytoplasm] + putrescine [vacuole]. putrescine transport, encoded by TPO1 or TPO4.
- spermidine [cytoplasm] <-> spermidine [extracellular]. spermidine excretion, encoded by TPO5.
- H+ [cytoplasm] + spermidine [extracellular] <-> H+ [extracellular] + spermidine [cytoplasm]. spermidine transport, encoded by AGP2 or DUR3 or GAP1 or TPO1 or SAM3 or TPO4.
- H+ [vacuole] + spermidine [cytoplasm] <-> H+ [cytoplasm] + spermidine [vacuole]. spermidine transport, encoded by TPO1 or TPO4.